GINsim logical model, repository ozlembahar/devo-logic: PosCircuits-Hh-Wg-17May


Species
- Wg: levels 0-1
- Hh: levels 0-1
- Patched: symbol Ptc; levels 0-1. In the embryo, the distribution of Hh is regulated by the receptor Patched (Ptc).  In the absence of Hh binding, Ptc suppresses the function of Smoothened (Smo) (Taipale et al., 2002).  ﻿Although Ptc represses gsb expression in row 4 cells, this regulatory interaction is absent in row 5 cells and both genes are expressed.  ﻿Although Ptc represses gsbexpression in row 4 cells, this regulatory interaction is absent in row 5 cells and both genes are expressed (Fig. 4). The ability of cells in row 5 to express gsb, in spite of the presence of Ptc, enables these cells to assume row 5 rather than ro
- Smo: levels 0-1
- Pka: levels 0-1
- Ci: symbol Ci_act; levels 0-1. Cubitus interruptus (Ci) is the downstream transcription factor of Hh signalling (Hosono et al., 2003).  Ci exists in an activatory and an inhbitory forms.  Th node Ci here represents the activatory form. Hh signalling prmotes promotes the development of VM and FB via Ci (Azpiazu et al., 1996 ; Reichmann et al.,1998).
- wg: levels 0-1
- Ci: symbol Ci_rep; levels 0-1. Cubitus interruptus (Ci) is the downstream transcription factor of Hh signalling (Hosono et al., 2003).  Ci exists in an activatory and an inhbitory forms.  Th node Ci here represents the activatory form. Hh signalling prmotes promotes the development of VM and FB via Ci (Azpiazu et al., 1996 ; Reichmann et al.,1998).
- Fz: levels 0-1
- en: levels 0-1
- hh: levels 0-1
- Spitz: symbol Spi; levels 0-1; fixed. The primary DER activating ligand is SPI (Spitz). SPI is responsible for DER activation in most tissues.  SPI is produced as an inactive membrane precursor and is ubiquitously expressed. The active secreted form of Spitz is produced by tightly regulated cleavage of the membrane-bound precursor.Even when expressed at high levels, the precursor form is inactive. The spatial and temporal pattern of DER activation thus depends on the regulated processing of SPI. SPI precursor is normally retained in the endoplasmic reticulum, before trafficking from the endoplasmic reticulum to the Golgi compartme
- Aos: levels 0-1; fixed
- Epidermal growth factor receptor: symbol Egfr; levels 0-1. DER (Drosophila Epidermal growth factor Receptor homolog), has been shown to fulfill multiple roles during  development. In the embryo, it plays a role in the establishment of ventral ectodermal fates and differentiation of the midline glial cells (Raz and Shilo, 1991, 1992), Malpighian tubule development (Baumann and Skaer, 1993), germ-band retraction, and head development (Schejter and Shilo, 1989; Clifford and Schiipbach 1990).  During imaginal disc development, DER was shown to be essential for the proliferation of disc cells (Clifford and  Schfpbach, 1990), vein and bristle formation in t
- Rolled or MAPK, dpERK: symbol Rl; levels 0-1. Rolled (RL) is essential to the proper functioning of the RAS signalling pathway. After phosphorylation by  DSOR1 and translocation in the nucleus, RL phosphorylates PNT, enabling it to activate pathway target genes.   Cells with a loss of function in rolled, as expected, produce the same cell-death phenotype as seen in an EGF loss of function [43]
- Pointed: symbol Pnt; levels 0-1
- pGro: levels 0-1
- Gro: levels 0-1
- vnd: levels 0-1. ﻿We find that in vnd embryos, intermediate column markers are ectopically expressed in the ventral column. Ind is detected in both ventral and intermediate column neuroectoderm (Fig. 3B; Table 1) and neuroblasts (Fig. 3E; Table 1), although because some ventral neuroblasts do not form in vnd embryos, the intermediate column neu- roblasts often shift to a more ventral position (Fig. 3E). The intermediate column marker Huckebein is also de- tected in both the ventral and intermediate columns of row 3 neuroectoderm (Fig. 3H; Table 1) and neuroblasts (13% in the ventral column; n = 311 hemisegment
- ind: levels 0-1
- msh: levels 0-1. ﻿where the msh domain is patterned due to repression of dpp  ﻿Strong repression of ind in dorsal neuro- ectodermal cells near the epidermal source of Dpp relieves Ind-dependent repression ofmsh in adorsal-most stripe ofneuroectodermal cells. Con- sistent with these genetic findings, biochemical studies have identified SEs mediating BMP re- pression in cis-regulatory modules (CRMs) of the msh versus ind genes. Mad/Med/Shn complexes bind with higher affinity to an SE site in the ind CRM than to those in the msh CRM (37). This difference in binding affinities is relevant in vivo because replacing
- Glial_cells: levels 0-1
- Proneural: levels 0-1

Logical rules
- Wg: level 1 if wg; otherwise 0
   inputs: wg (activates)
- Hh: level 1 if hh; otherwise 0
   inputs: hh (activates)
- Patched: level 1 if not Hh and not en; otherwise 0
   inputs: Hh (inhibits), en (inhibits)
   PMID 12192414
- Smo: level 1 if not Ptc; otherwise 0
   inputs: Patched (inhibits)
- Pka: level 1 if not Smo; otherwise 0
   inputs: Smo (inhibits)
- Ci (Ci_act): level 1 if Smo; otherwise 0
   inputs: Smo (activates)
   PMID 8985186, PMID 9435291
- wg: level 1 if Ci_act and not Ci_rep; otherwise 0
   inputs: Ci (Ci_act) (activates), Ci (Ci_rep) (inhibits)
- Ci (Ci_rep): level 1 if Pka; otherwise 0
   inputs: Pka (activates)
   PMID 8985186, PMID 9435291
- Fz: level 1 if Wg; otherwise 0
   inputs: Wg (activates)
- en: level 1 if Fz; otherwise 0
   inputs: Fz (activates)
- hh: level 1 if en and not Ci_rep; otherwise 0
   inputs: en (activates), Ci (Ci_rep) (inhibits)
- Epidermal growth factor receptor: level 1 if Spi and not Aos; otherwise 0
   inputs: Aos (inhibits), Spitz (activates)
   PMID 2515109, PMID 1820687, PMID 1576953, PMID 18369317
- Rolled or MAPK, dpERK: level 1 if Egfr; otherwise 0
   inputs: Epidermal growth factor receptor (activates)
   PMID 16600911
- Pointed: level 1 if Rl; otherwise 0
   inputs: Rolled or MAPK, dpERK (activates)
- pGro: level 1 if Rl or pGro; otherwise 0
   inputs: Rolled or MAPK, dpERK (activates), pGro (activates)
- Gro: level 1 if not pGro; otherwise 0
   inputs: pGro (inhibits)
- vnd: level 1 if Pnt and not ind; otherwise 0
   inputs: Pointed (activates), ind (inhibits)
- ind: level 1 if not vnd and not Gro and en; otherwise 0
   inputs: Gro (inhibits), en (activates), vnd (inhibits)
- msh: level 1 if not vnd and not ind; otherwise 0
   inputs: vnd (inhibits), ind (inhibits)
- Glial_cells: level 1 if msh and (en or wg); otherwise 0
   inputs: msh (activates), wg (activates), en (activates)
- Proneural: level 1 if (vnd or ind or msh) and (wg or en); otherwise 0
   inputs: msh (activates), wg (activates), en (activates), vnd (activates), ind (activates)